Dichlorvos
Coregonus albula, Comparative Toxicogenomics Database, MeSH D004006

Dichlorvos results in decreased activity of protein:
- ACHE (PMID 11246494)
